Possible Homo sapiens genes, matched automatically to the figure's text: CGAS, HMGB1, CD36

Caption: The intersection of radiation and the tumor immune microenvironment. A, Microbiome. Broad-spectrum antibiotics reduce microbiome diversity, which decreases gut microbiota–derived SCFA, leading to increased antigen presentation and T-cell priming, which sensitizes tumors to radiotherapy. B, Immune response. Immunogenic cell death leads to release of DAMPs such as high mobility group box protein 1 (HMGB1), calreticulin, and ATP. Cytosolic DNA activates the cGAS/STING pathway, leading to an increase in IFNb, which activates Baft3þ dendritic cells that play a key role in cross-presentation and cross-priming of CD8þ T cells. CD39þ CD103þ tissue resident memory T cells also increase sensitivity to ionizing radiation. C, Metabolome. Hypoxia leads to an increase in glucose uptake and glycolysis, which contributes to radioresistance. During hypoxic conditions, mitochondria act as O2 sensors and convey signals to hypoxia-inducible factor (HIF)-1a. Impaired glucose and lipid metabolism leads to an increase in lipid and fatty acid stores, and fatty acid uptake by CD36, can increase radiosensitivity. PPAR-g inhibition of p53 can also increase sensitivity to ionizing radiation. D, Stroma. FGF2 is sequestered in the extracellularmatrix and released upon proteolysis. FGF signaling induces M1 to M2 macrophage conversion. M1 macrophages promote radiosensitivity, while M2-polarized macrophages mediate radiation resistance and promote MSCs to develop an M2 phenotype, which facilitates tumor cell migration and invasion.
Paper: Targeting the Tumor Microenvironment in Radiation Oncology: Proceedings from the 2018 ASTRO–AACR Research Workshop. Heather M. McGee, et al. Clin Cancer Res. ;25(10):2969-2974. PMC7265991, F1
Pathway figure: Intersection of radiation and the tumor immune microenvironment
